KLHDC2 (kelch domain containing 2)
Signalling relations curated in SPIKE. Organism: Homo sapiens.

Interacts with: SFN [PMID 15778465]; STRN4 (IP) [PMID 16169070]; DDX19B (Y2H) [PMID 17145710, 17353931]; EZH2 (IP) [PMID 16169070]